TMA16 (Homo sapiens): relations recorded in Comparative Toxicogenomics Database
This database curates links between chemicals and genes. Its gene-to-gene pairs are inferred by rule, often only because both genes are linked to the same chemical, so the cited papers may not show a direct effect.

TMA16 has its state changed by AQP7 [PMID 11972053, 32406909]; AQP9 [PMID 11972053, 19341753, 32406909]; AS3MT [PMID 28537708, 32406909]; CTSL [PMID 23968587, 32406909]; GSTO1 [PMID 16930657, 32406909]; OGA; PNP [PMID 12928150, 19248796, 32406909]; SLCO1B1 [PMID 16479312, 32406909].
TMA16 is affected by 17beta-estradiol [PMID 31614463]; 2,3,7,8-tetrachlorodibenzodioxine [PMID 20106945, 21632981]; 2-palmitoylglycerol [PMID 37199045]; Resveratrol [PMID 23557933]; Vitamin E [PMID 19244175]; aflatoxin B1 [PMID 20106945, 21632981]; all-trans-retinoic acid [PMID 33167477]; aristolochic acid A [PMID 33212167]; arsenite(3-) [PMID 32406909]; benzo[a]pyrene [PMID 21632981, 27901495]; bisphenol A [PMID 25181051, 29275510, 34947998]; cyclosporin A [PMID 20106945, 27989131]; dicrotophos [PMID 28302478]; disodium selenite [PMID 18175754]; enzyme inhibitor [PMID 23301498]; glycidyl methacrylate [PMID 36641056]; ivermectin [PMID 32959892]; nickel atom [PMID 23195993]; ribonucleotide; sunitinib [PMID 31533062]; urethane [PMID 28818685]; valproic acid [PMID 29154799].
TMA16 is in a complex with G3BP1.